MNXR166227: 4-amino-L-phenylalanyl-[CmlP-peptidyl-carrier-protein] 3-hydroxylase

Reaction: 4-amino-L-phenylalanyl-[peptidyl-carrier protein] (MNXM1091052) + AH2 (MNXM1105763) + O2 (MNXM735438) = (2R)-2-(4-aminophenyl)-L-seryl-[peptidyl-carrier protein] (MNXM1091053) + A (MNXM35) + H2O (WATER)
Not balanced or not checked.
Compounds:
- 4-amino-L-phenylalanyl-[peptidyl-carrier protein] (MNXM1091052; rheaG:15237)
- AH2 (MNXM1105763; chebi:17499), H4*, charge 0, SMILES [H][*]([H])([H])[H]
- O2 (MNXM735438; chebi:15379), O2, charge 0, SMILES O=O
- (2R)-2-(4-aminophenyl)-L-seryl-[peptidyl-carrier protein] (MNXM1091053; rheaG:15238)
- A (MNXM35; chebi:13193), H4*, charge 0, SMILES [H][*]([H])([H])[H]
- H2O (WATER; mnx:WATER), H2O, charge 0, SMILES [H]O[H]
EC numbers: 1.14.99.65 (4-amino-L-phenylalanyl-[CmlP-peptidyl-carrier-protein] 3-hydroxylase)

The same reaction in each source database:
- Rhea 22684: 4-amino-L-phenylalanyl-[peptidyl-carrier protein] + AH2 + O2 = (2R)-2-(4-aminophenyl)-L-seryl-[peptidyl-carrier protein] + A + H2O
